Abcg8 (MGI:MGI:1914720)
GO-CAM causal activity model. Organism: Mus musculus.

Annotated activities:
- Abcg8 acts causally upstream of or within sterol transport [mutant phenotype: PMID 15040800]
- Abcg8 acts causally upstream of or within sterol homeostasis [mutant phenotype: PMID 15040800]
- Abcg8 acts causally upstream of or within cholesterol homeostasis [mutant phenotype: PMID 15040800]
- Abcg8 acts causally upstream of or within phospholipid transport [mutant phenotype: PMID 15040800]